EC 2.4.1.B69: N,N'-diacetylbacillosaminyl-diphospho-undecaprenol alpha-1,3-glucosyltransferase (BRENDA)
Reaction: UDP-alpha-D-glucose + N,N'-diacetyl-alpha-D-bacillosaminyl-diphospho-tritrans,heptacis-undecaprenol = UDP + alpha-D-glucosaminyl-(1->3)-N,N'-diacetyl-alpha-D-bacillosaminyl-diphospho-tritrans,heptacis-undecaprenol
Class: Transferases > Glycosyltransferases > Hexosyltransferases
Synonyms: PglH

Protein in Neisseria elongata subsp. glycolytica: A0A0N7IL44 [Anonsen 2016, Borud 2014, Borud 2018]
Substrates and products in Neisseria elongata subsp. glycolytica: UDP-D-glucose + diNAcBac-PP-tritrans,heptacis-undecaprenol -> glucosyl-diNAcBac-PP-tritrans,heptacis-undecaprenol [Anonsen 2016]; UDP-alpha-D-glucose + N,N'-diacetyl-alpha-D-bacillosaminyl-diphospho-tritrans,heptacis-undecaprenol -> UDP + alpha-D-glucosaminyl-(1->3)-N,N'-diacetyl-alpha-D-bacillosaminyl-diphospho-tritrans,heptacis-undecaprenol [Borud 2014]; UDP-N-acetyl-D-glucosamine + N,N'-diacetyl-alpha-D-bacillosaminyl-diphospho-tritrans,heptacis-undecaprenol -> UDP + N-acetyl-alpha-D-glucosaminyl-(1->3)-N,N'-diacetyl-alpha-D-bacillosaminyl-diphospho-tritrans,heptacis-undecaprenol [Borud 2014]; PglH2 variant acts on both diNAcBac and GATDH to generate GlcNAc-containing disaccharides (cf. EC 2.4.1.292) [Borud 2018]; N,N'-diacetylbacillosamine + glyceramido-acetamido trideoxyhexose -> ? [Borud 2018]
Function in Neisseria elongata subsp. glycolytica: physiological function (a null mutation in PglH leads to the expression of a diNAcBac monosaccharide glycoform. PglH protein participates in the synthesis of Und-PP-diNAcBac-Glc (i.e. undecaprenyl diphosphate-4-glyceramido-2-acetamido-2,4,6-trideoxy-alpha-D-hexose) similarly to its gonococcal and meningococcal orthologues) [Anonsen 2016]; physiological function (allelic polymorphisms in the pglH gene lead to neisserial glycoform diversification) [Borud 2014]; evolution (genotyping, overview. The variable presence of two open reading frames (ORFs) in the pgl locus includes a putative glycosyltransferase gene, pglG, in addition to a glucosyltransferase-expressing gene, pglH. Strains lacking these two ORFs retain the first 40 bp of pglG and the last 100 bp of pglH. Homologous recombination within the pgl loci, through genomic analysis of 100 African serogroup A isolates in Ethiopia in 2014, is detected representing the clonal replacement of hypervirulent meningococcal clone sequence type 7 (ST-7) by the ST-2859 descendant clone. Major polymorphism in pgl gene content within a small geographic area. This recombination event seems to emphasizes the role of protein glycosylation diversity in immune evasion. Although pglG is not shown to be functional in meningococci, the phase-variable poly(C) tract consists of 8 to 15 cytosines (Cs) and is presumably in the on and off configurations in 55 and 20 isolates (20 and 5 pairs), respectively. Fourteen of the paired isolates have a change of poly(G) tract length, and 7 of these result in a switch in predicted on/off status. The pglG gene is turned off in five of these individuals, and the pglG gene is turned on in two individuals) [Borud 2018]; evolution (genotyping, overview. The variable presence of two open reading frames (ORFs) in the pgl locus includes a putative glycosyltransferase gene, pglG, in addition to a glucosyltransferase-expressing gene, pglH. Strains lacking these two ORFs retain the first 40 bp of pglG and the last 100 bp of pglH. Homologous recombination within the pgl loci, through genomic analysis of 100 African serogroup A isolates in Ethiopia in 2014, is detected representing the clonal replacement of hypervirulent meningococcal clone sequence type 7 (ST-7) by the ST-2859 descendant clone. Major polymorphism in pgl gene content within a small geographic area. This recombination event seems to emphasizes the role of protein glycosylation diversity in immune evasion. Polymorphisms exist at the gene level described for pglH and pglH2, where only one nonsynonymous mutation is accountable for the glycoform switch from Glc to GlcNAc. One subcluster has pglH while the other has the pglH2 variant allele) [Borud 2018]
Function in Neisseria elongata subsp. glycolytica: malfunction (pgl genotype and glycosylation phenotype in meningococcal isolates and the changes occurring during short-term asymptomatic carriage. Immunoblotting with glycan-specific antibodies is used to investigate the protein glycosylation phenotype, all major pgl locus polymorphisms identified in Neisseria meningitidis to date, with the variable presence of pglG and pglH, both in combination with either pglB or pglB2. Polymorphisms exist at the gene level described for pglH and pglH2, where only one nonsynonymous mutation is accountable for the glycoform switch from Glc to GlcNAc) [Borud 2018]; malfunction (pgl genotype and glycosylation phenotype in meningococcal isolates and the changes occurring during short-term asymptomatic carriage. Immunoblotting with glycan-specific antibodies is used to investigate the protein glycosylation phenotype, all major pgl locus polymorphisms identified in Neisseria meningitidis to date, with the variable presence of pglG and pglH, both in combination with either pglB or pglB2. Polymorphisms in gene pglG, e.g. blocks of nucleotides 3' to the poly(C) region are changed, genotype-phenotype relations, overview) [Borud 2018]; more than 30 different glycoforms can be synthesized by combinations of glycosyltransferases and the O-acetylase within neisserial species [Borud 2018]; physiological function (PglG is characterized as a glycosyltransferase that elaborates the undecaprenyl diphosphate-linked disaccharide in Neisseria elongata subsp. glycolytica with di-N-acetyl hexuronic acid, but no PglG activity has been detected in pathogenic Neisseria species) [Borud 2018]; physiological function (PglH is a glucosyltransferase that acts on both N,N'-diacetylbacillosamine (diNAcBac) and glyceramido-acetamido trideoxyhexose (GATDH) to generate glucose (Glc)-containing disaccharides. Although half of the isolates had pglH on, only five of these had pDAb2 reactivity. Some isolates have no competing glycosyltransferases for PglH and are therefore expected to synthesize PglH disaccharide) [Borud 2018]
Variants in Neisseria elongata subsp. glycolytica: A303Q (mutation is sufficient to direct donor substrate specificity from GlcNAc to Glc. Mutant displays reduced overall activity) [Borud 2014]
Cloning in Neisseria elongata subsp. glycolytica: gene pglG, genotyping, overview. The variable presence of two open reading frames (ORFs) in the pgl locus includes a putative glycosyltransferase gene, pglG, in addition to a glucosyltransferase-expressing gene, pglH. Strains lacking these two ORFs retain the first 40 bp of pglG and the last 100 bp of pglH. Homologous recombination within the pgl loci through genomic analysis of 100 African serogroup A isolates is detected representing the clonal replacement of hypervirulent meningococcal clone sequence type 7 (ST-7) by the ST-2859 descendant clone [Borud 2018]; gene pglH, genotyping, overview. The variable presence of two open reading frames (ORFs) in the pgl locus includes a putative glycosyltransferase gene, pglG, in addition to a glucosyltransferase-expressing gene, pglH. One subcluster has pglH while the other has the pglH2 variant allele. Strains lacking these two ORFs retain the first 40 bp of pglG and the last 100 bp of pglH. Homologous recombination within the pgl loci through genomic analysis of 100 African serogroup A isolates is detected representing the clonal replacement of hypervirulent meningococcal clone sequence type 7 (ST-7) by the ST-2859 descendant clone. Polymorphisms exist at the gene level described for pglH and pglH2, where only one nonsynonymous mutation is accountable for the glycoform switch from Glc to GlcNAc. One subcluster has pglH while the other has the pglH2 variant allele. The pglH locus shows polymorphisms between STs along the whole gene. A 5' point mutation (guanosine to cytosine) adjacent to the polycytosine [poly(C)] tract is found in individuals 20, 22, and 33 carrying ST-192 isolates [Borud 2018]
Names used in Neisseria elongata subsp. glycolytica: PglH [Anonsen 2016, Borud 2014, Borud 2018]; pglG [Borud 2018]

References:
[Anonsen 2016] Anonsen, J.H.; Vik, A.; Borud, B.; Viburiene, R.; Aas, F.E.; Kidd, S.W.; Aspholm, M.; Koomey, M. Characterization of a unique tetrasaccharide and distinct glycoproteome in the O-linked protein glycosylation system of Neisseria elongata subsp. glycolytica (2016), J. Bacteriol., 198, 256-267.
[Borud 2014] Borud, B.; Anonsen, J.H.; Viburiene, R.; Cohen, E.H.; Samuelsen, A.B.; Koomey, M. Extended glycan diversity in a bacterial protein glycosylation system linked to allelic polymorphisms and minimal genetic alterations in a glycosyltransferase gene (2014), Mol. Microbiol., 94, 688-699.
[Borud 2018] Borud, B.; Barnes, G.; Brynildsrud, O.; Fritzsonn, E.; Caugant, D. Genotypic and phenotypic characterization of the O-linked protein glycosylation system reveals high glycan diversity in paired meningococcal carriage isolates (2018), J. Bacteriol., 200, e00794-17 .